Organism: Pseudomonas aeruginosa PAO1
Location: Cytoplasm
General function: Involved in magnesium ion binding
Specific function: ATP + D-ribose 5-phosphate = AMP + 5-phospho- alpha-D-ribose 1-diphosphate

Metabolites
Adenosine monophosphate; Adenosine triphosphate; D-Ribose-5-phosphate; Hydrogen ion; Phosphoribosyl pyrophosphate

Gene Ontology
Function: binding; catalytic activity; cation binding; diphosphotransferase activity; ion binding; magnesium ion binding; metal ion binding; ribose phosphate diphosphokinase activity; transferase activity; transferase activity, transferring phosphorus-containing groups
Process: biosynthetic process; cellular biosynthetic process; cellular nitrogen compound metabolic process; metabolic process; nitrogen compound metabolic process; nucleobase, nucleoside and nucleotide metabolic process; nucleobase, nucleoside, nucleotide and nucleic acid metabolic process; nucleoside metabolic process; nucleoside monophosphate biosynthetic process; nucleoside monophosphate metabolic process; nucleoside phosphate metabolic process; nucleotide biosynthetic process; nucleotide metabolic process; ribonucleoside monophosphate biosynthetic process

Protein: Ribose-phosphate pyrophosphokinase (prs, PA4670); also called RPPK, Phosphoribosyl pyrophosphate synthase, P-Rib-PP synthase, PRPP synthase